Sulfur Dioxide
Homo sapiens, Comparative Toxicogenomics Database, MeSH D013458

Sulfur Dioxide results in increased expression of protein:
- IL6 (PMID 20056584)

Sulfur Dioxide affects the expression of:
- PLA2G7 (PMID 21356620)

Interactions in context:
- [Air Pollutants results in increased abundance of Sulfur Dioxide] which results in decreased expression of AHR mRNA (PMID 32248990)
- [Air Pollutants results in increased abundance of [Particulate Matter co-treated with Carbon co-treated with Sulfur Dioxide co-treated with Nitrogen Oxides co-treated with Carbon Monoxide]] which results in increased expression of CASP3 mRNA (PMID 31268311)
- [Air Pollutants results in increased abundance of [Particulate Matter co-treated with Carbon co-treated with Sulfur Dioxide co-treated with Nitrogen Oxides co-treated with Carbon Monoxide]] which results in increased expression of CASP8 mRNA (PMID 31268311)
- [Air Pollutants results in increased abundance of [Particulate Matter co-treated with Carbon co-treated with Sulfur Dioxide co-treated with Nitrogen Oxides co-treated with Carbon Monoxide]] which results in increased expression of CASP9 mRNA (PMID 31268311)
- [Air Pollutants results in increased abundance of [Particulate Matter co-treated with Carbon co-treated with Sulfur Dioxide co-treated with Nitrogen Oxides]] which results in increased expression of CASP9 mRNA (PMID 31268311)
- [Air Pollutants results in increased abundance of [Sulfur Dioxide co-treated with Nitrogen Dioxide]] which affects the secretion of CXCL8 protein (PMID 35736886)
- [Air Pollutants results in increased abundance of [Particulate Matter co-treated with Carbon co-treated with Sulfur Dioxide co-treated with Nitrogen Oxides]] which results in increased expression of DDIT3 mRNA (PMID 31268311)
- [Air Pollutants results in increased abundance of Sulfur Dioxide] which results in decreased expression of DUSP1 mRNA (PMID 32248990)
- [Air Pollutants results in increased abundance of Sulfur Dioxide] which results in decreased expression of GEMIN4 mRNA (PMID 32248990)
- [Air Pollutants results in increased abundance of Sulfur Dioxide] which results in decreased expression of GPX1 mRNA (PMID 32248990)
- [[Vehicle Emissions results in increased abundance of Soot] co-treated with [Air Pollutants results in increased abundance of [Sulfur Dioxide co-treated with Nitrogen Dioxide]]] results in increased expression of GSTA1 mRNA (PMID 35736886)
- GSTP1 gene SNP affects the susceptibility to [Air Pollutants results in increased abundance of Sulfur Dioxide] (PMID 22228263)
- [Air Pollutants results in increased abundance of [Particulate Matter co-treated with Carbon co-treated with Sulfur Dioxide co-treated with Nitrogen Oxides]] which results in increased expression of HSPA5 mRNA (PMID 31268311)
- [Air Pollutants results in increased abundance of Sulfur Dioxide] which affects the methylation of IGF2BP1 gene (PMID 35999615)
- [Air Pollutants results in increased abundance of [Particulate Matter co-treated with Carbon co-treated with Sulfur Dioxide co-treated with Nitrogen Oxides]] which results in increased expression of IKBKB mRNA (PMID 31268311)
- [Air Pollutants results in increased abundance of [Particulate Matter co-treated with Carbon co-treated with Sulfur Dioxide co-treated with Nitrogen Oxides co-treated with Carbon Monoxide]] which results in increased secretion of IL6 protein (PMID 31268311)
- [Air Pollutants results in increased abundance of [Particulate Matter co-treated with Carbon co-treated with Sulfur Dioxide co-treated with Nitrogen Oxides]] which results in increased secretion of IL6 protein (PMID 31268311)
- [Air Pollutants results in increased abundance of Sulfur Dioxide] which results in decreased expression of KLF2 mRNA (PMID 32248990)
- [Air Pollutants results in increased abundance of [Particulate Matter co-treated with Carbon co-treated with Sulfur Dioxide co-treated with Nitrogen Oxides co-treated with Carbon Monoxide]] which results in increased expression of MIR1224 mRNA (PMID 31268311)
- [Air Pollutants results in increased abundance of [Particulate Matter co-treated with Carbon co-treated with Sulfur Dioxide co-treated with Nitrogen Oxides]] which results in increased expression of MIR125A mRNA (PMID 31268311)
- [Air Pollutants results in increased abundance of [Particulate Matter co-treated with Carbon co-treated with Sulfur Dioxide co-treated with Nitrogen Oxides]] which results in increased expression of MIR1468 mRNA (PMID 31268311)
- [Air Pollutants results in increased abundance of [Particulate Matter co-treated with Carbon co-treated with Sulfur Dioxide co-treated with Nitrogen Oxides]] which results in increased expression of MIR146B mRNA (PMID 31268311)
- [Air Pollutants results in increased abundance of [Particulate Matter co-treated with Carbon co-treated with Sulfur Dioxide co-treated with Nitrogen Oxides]] which results in increased expression of MIR155 mRNA (PMID 31268311)
- [Air Pollutants results in increased abundance of [Particulate Matter co-treated with Carbon co-treated with Sulfur Dioxide co-treated with Nitrogen Oxides co-treated with Carbon Monoxide]] which results in increased expression of MIR186 mRNA (PMID 31268311)
- [Air Pollutants results in increased abundance of [Particulate Matter co-treated with Carbon co-treated with Sulfur Dioxide co-treated with Nitrogen Oxides co-treated with Carbon Monoxide]] which results in increased expression of MIR197 mRNA (PMID 31268311)
- [Air Pollutants results in increased abundance of [Particulate Matter co-treated with Carbon co-treated with Sulfur Dioxide co-treated with Nitrogen Oxides co-treated with Carbon Monoxide]] which results in increased expression of MIR21 mRNA (PMID 31268311)
- [Air Pollutants results in increased abundance of [Particulate Matter co-treated with Carbon co-treated with Sulfur Dioxide co-treated with Nitrogen Oxides]] which results in increased expression of MIR21 mRNA (PMID 31268311)
- [Air Pollutants results in increased abundance of [Particulate Matter co-treated with Carbon co-treated with Sulfur Dioxide co-treated with Nitrogen Oxides]] which results in increased expression of MIR210 mRNA (PMID 31268311)
- [Air Pollutants results in increased abundance of [Particulate Matter co-treated with Carbon co-treated with Sulfur Dioxide co-treated with Nitrogen Oxides]] which results in increased expression of MIR23C mRNA (PMID 31268311)
- [Air Pollutants results in increased abundance of [Particulate Matter co-treated with Carbon co-treated with Sulfur Dioxide co-treated with Nitrogen Oxides co-treated with Carbon Monoxide]] which results in increased expression of MIR2861 mRNA (PMID 31268311)
- [Air Pollutants results in increased abundance of [Particulate Matter co-treated with Carbon co-treated with Sulfur Dioxide co-treated with Nitrogen Oxides]] which results in increased expression of MIR30A mRNA (PMID 31268311)
- [Air Pollutants results in increased abundance of [Particulate Matter co-treated with Carbon co-treated with Sulfur Dioxide co-treated with Nitrogen Oxides]] which results in increased expression of MIR320A mRNA (PMID 31268311)
- [Air Pollutants results in increased abundance of [Particulate Matter co-treated with Carbon co-treated with Sulfur Dioxide co-treated with Nitrogen Oxides co-treated with Carbon Monoxide]] which results in increased expression of MIR342 mRNA (PMID 31268311)
- [Air Pollutants results in increased abundance of [Particulate Matter co-treated with Carbon co-treated with Sulfur Dioxide co-treated with Nitrogen Oxides co-treated with Carbon Monoxide]] which results in increased expression of MIR3654 mRNA (PMID 31268311)
- [Air Pollutants results in increased abundance of [Particulate Matter co-treated with Carbon co-treated with Sulfur Dioxide co-treated with Nitrogen Oxides co-treated with Carbon Monoxide]] which results in increased expression of MIR374B mRNA (PMID 31268311)
- [Air Pollutants results in increased abundance of [Particulate Matter co-treated with Carbon co-treated with Sulfur Dioxide co-treated with Nitrogen Oxides]] which results in increased expression of MIR466 mRNA (PMID 31268311)
- [Air Pollutants results in increased abundance of [Particulate Matter co-treated with Carbon co-treated with Sulfur Dioxide co-treated with Nitrogen Oxides]] which results in increased expression of MIR483 mRNA (PMID 31268311)
- [Air Pollutants results in increased abundance of [Particulate Matter co-treated with Carbon co-treated with Sulfur Dioxide co-treated with Nitrogen Oxides]] which results in increased expression of MIR503 mRNA (PMID 31268311)
- [Air Pollutants results in increased abundance of [Particulate Matter co-treated with Carbon co-treated with Sulfur Dioxide co-treated with Nitrogen Oxides co-treated with Carbon Monoxide]] which results in increased expression of MIR615 mRNA (PMID 31268311)
- [Air Pollutants results in increased abundance of [Particulate Matter co-treated with Carbon co-treated with Sulfur Dioxide co-treated with Nitrogen Oxides co-treated with Carbon Monoxide]] which results in increased expression of MIR6722 mRNA (PMID 31268311)
- [Air Pollutants results in increased abundance of [Particulate Matter co-treated with Carbon co-treated with Sulfur Dioxide co-treated with Nitrogen Oxides co-treated with Carbon Monoxide]] which results in increased expression of MIR93 mRNA (PMID 31268311)
- [Air Pollutants results in increased abundance of [Particulate Matter co-treated with Carbon co-treated with Sulfur Dioxide co-treated with Nitrogen Oxides co-treated with Carbon Monoxide]] which results in increased expression of MIRLET7E mRNA (PMID 31268311)
- [Air Pollutants results in increased abundance of [Particulate Matter co-treated with Carbon co-treated with Sulfur Dioxide co-treated with Nitrogen Oxides]] which results in increased expression of MIRLET7E mRNA (PMID 31268311)
- [Air Pollutants results in increased abundance of [Particulate Matter co-treated with Carbon co-treated with Sulfur Dioxide co-treated with Nitrogen Oxides co-treated with Carbon Monoxide]] which results in increased expression of MIRLET7I mRNA (PMID 31268311)
- [Air Pollutants results in increased abundance of [Sulfur Dioxide co-treated with Nitrogen Dioxide]] which affects the expression of MMP9 mRNA (PMID 35736886)
- [Air Pollutants results in increased abundance of [Sulfur Dioxide co-treated with Nitrogen Dioxide]] which results in decreased secretion of MMP9 protein (PMID 35736886)
- [[Vehicle Emissions results in increased abundance of Soot] co-treated with [Air Pollutants results in increased abundance of [Sulfur Dioxide co-treated with Nitrogen Dioxide]]] results in increased expression of MMP9 mRNA (PMID 35736886)
- [[Vehicle Emissions results in increased abundance of Soot] co-treated with [Air Pollutants results in increased abundance of [Sulfur Dioxide co-treated with Nitrogen Dioxide]]] results in increased secretion of MMP9 protein (PMID 35736886)
- [Air Pollutants results in increased abundance of [Particulate Matter co-treated with Carbon co-treated with Sulfur Dioxide co-treated with Nitrogen Oxides]] which results in increased expression of MYD88 mRNA (PMID 31268311)
- [Air Pollutants results in increased abundance of Sulfur Dioxide] which results in decreased expression of PTGS2 mRNA (PMID 32248990)
- [[Air Pollutants results in increased abundance of Sulfur Dioxide] which affects the methylation of SOD2 promoter] which affects the methylation of SOD2 promoter (PMID 31220783)
- [[Vehicle Emissions results in increased abundance of Soot] co-treated with [Air Pollutants results in increased abundance of [Sulfur Dioxide co-treated with Nitrogen Dioxide]]] results in increased expression of SOD3 mRNA (PMID 35736886)
- [[Vehicle Emissions results in increased abundance of Soot] co-treated with [Air Pollutants results in increased abundance of [Sulfur Dioxide co-treated with Nitrogen Dioxide]]] results in increased expression of TIMP1 mRNA (PMID 35736886)
- [Air Pollutants results in increased abundance of [Particulate Matter co-treated with Carbon co-treated with Sulfur Dioxide co-treated with Nitrogen Oxides]] which results in increased expression of TLR2 mRNA (PMID 31268311)
- [Air Pollutants results in increased abundance of Sulfur Dioxide] which results in decreased expression of TLR4 mRNA (PMID 32248990)
- [Air Pollutants results in increased abundance of [Particulate Matter co-treated with Carbon co-treated with Sulfur Dioxide co-treated with Nitrogen Oxides co-treated with Carbon Monoxide]] which results in increased secretion of TNF protein (PMID 31268311)
- [Air Pollutants results in increased abundance of [Particulate Matter co-treated with Carbon co-treated with Sulfur Dioxide co-treated with Nitrogen Oxides]] which results in increased secretion of TNF protein (PMID 31268311)
- [Air Pollutants results in increased abundance of Sulfur Dioxide] which results in decreased expression of TNF mRNA (PMID 32248990)
- TNF gene SNP affects the susceptibility to [[Air Pollutants results in increased abundance of Fuel Oils] which results in increased abundance of Sulfur Dioxide] (PMID 24056475)
- [Air Pollutants results in increased abundance of Sulfur Dioxide] which results in decreased expression of TNFRSF1B mRNA (PMID 32248990)
- [Air Pollutants results in increased abundance of Sulfur Dioxide] which results in decreased expression of TXNRD1 mRNA (PMID 32248990)
- [Air Pollutants results in increased abundance of Sulfur Dioxide] which results in decreased expression of XBP1 mRNA (PMID 32248990)

Effects on cell and tissue processes:
- [Air Pollutants results in increased abundance of Sulfur Dioxide] which results in decreased cognition, in Brain (PMID 33882496)
- Sulfur Dioxide affects cytokine production involved in immune response, in Serum (PMID 32000783)
- Sulfur Dioxide affects glucose metabolic process, in Serum (PMID 26166095)
- Sulfur Dioxide results in increased interleukin-6 production, in Blood (PMID 20056584)
- Sulfur Dioxide results in decreased leukocyte homeostasis, in Leukocytes (PMID 30826618)
- [Air Pollutants results in increased abundance of Sulfur Dioxide] which affects regulation of heart rate, in Heart, Autonomic Nervous System (PMID 28129768)
- [GSTP1 gene SNP affects the susceptibility to [Air Pollutants results in increased abundance of Sulfur Dioxide]] which affects regulation of respiratory system process, in Lung (PMID 22228263)
- [Air Pollutants results in increased abundance of Sulfur Dioxide] which affects regulation of systemic arterial blood pressure, in Blood Vessels (PMID 27015811)
- [KITLG gene SNP affects the susceptibility to [Air Pollutants results in increased abundance of Sulfur Dioxide]] which affects respiratory system process, in Lung (PMID 32327564)
- Sulfur Dioxide results in decreased respiratory system process, in Lung (PMID 32000783)
- [Air Pollutants results in increased abundance of Sulfur Dioxide] which results in increased response to oxidative stress, in Blood Vessels (PMID 27015811)
- [[TNF gene SNP affects the susceptibility to [[Air Pollutants results in increased abundance of Fuel Oils] which results in increased abundance of Sulfur Dioxide]] which results in increased tumor necrosis factor production] which results in increased secretion of TNF protein, in Blood (PMID 24056475)
